Organism: Thermomicrobium roseum (strain ATCC 27502 / DSM 5159 / P-2)

Sub-pathway: CTP from UDP
Step 2 of 2: CTP synthase, gene pyrG (trd_1236), UniProt B9L1H7, EC 6.3.4.2
  UTP + L-glutamine + ATP + H2O = CTP + L-glutamate + ADP + phosphate + 2 H(+) [RHEA:26426]
  L-glutamine + H2O = L-glutamate + NH4(+) [RHEA:15889]
  UTP + NH4(+) + ATP = CTP + ADP + phosphate + 2 H(+) [RHEA:16597]
  Regulation: Allosterically activated by GTP, when glutamine is the substrate; GTP has no effect on the reaction when ammonia is the substrate. The allosteric effector GTP functions by stabilizing the protein conformation that binds the tetrahedral intermediate(s) formed during glutamine hydrolysis. Inhibited by the product CTP, via allosteric rather than competitive inhibition.
  Function: Catalyzes the ATP-dependent amination of UTP to CTP with either L-glutamine or ammonia as the source of nitrogen. Regulates intracellular CTP levels through interactions with the four ribonucleotide triphosphates.
  Evidence for the pathway: by sequence model

Pathway: CTP biosynthesis via de novo pathway (pyrimidine metabolism) in Thermomicrobium roseum (strain ATCC 27502 / DSM 5159 / P-2).
